NAD(+) biosynthesis in Salmonella schwarzengrund (strain CVM19633)

Class: Cofactor biosynthesis

Sub-pathway: NAD(+) from deamido-NAD(+) (ammonia route)
Step 1 of 1: NH(3)-dependent NAD(+) synthetase, gene nadE (SeSA_A1407), UniProt B4TUC9, EC 6.3.1.5
  deamido-NAD(+) + NH4(+) + ATP = AMP + diphosphate + NAD(+) + H(+) [RHEA:21188]
  Function: Catalyzes the ATP-dependent amidation of deamido-NAD to form NAD. Uses ammonia as a nitrogen source.
  Evidence for the pathway: by sequence model

Sub-pathway: nicotinate D-ribonucleotide from nicotinate
Step 1 of 1: Nicotinate phosphoribosyltransferase, gene pncB (SeSA_A1118), UniProt B4TRW6, EC 6.3.4.21
  5-phospho-alpha-D-ribose 1-diphosphate + nicotinate + ATP + H2O = nicotinate beta-D-ribonucleotide + ADP + phosphate + diphosphate [RHEA:36163]
  Evidence for the pathway: by sequence model
